Possible Homo sapiens genes, matched automatically to the figure's text: GPRC5B, C3, RAB11FIP1, CADM3, IPO11, MYD88, DAAM2, GMNC, MAP3K1, PRICKLE1, SEMA3C, FIGN, ROR1, COL4A1, GBP1, ALPK2, CNN1

Caption: Subnetwork for the common genes submitted to Enrichr-KG with the selected gene set libraries: GO-biologic process, and KEGG pathways. (A) 10 genes that are exclusively upregulated by Dex and downregulated by Co-DR (B) 27 genes that are exclusively upregulated by Dex and downregulated by S-DR (C) 12 genes that are exclusively downregulated by Dex and upregulated by Co-DR (D) 38 genes that are exclusively downregulated by Dex and upregulated by S-DR. The interactions (edges) in the network represent gene overlapping between terms/pathways (nodes), and nodes are sized based on the number of genes in them
Paper: Co-delivery of ripasudil and dexamethasone in trabecular meshwork cells for potential prevention of GC-induced ocular hypertension. Tilahun Ayane Debele, et al. Exp Cell Res. 2025 Oct 01;452(2). PMC12665209, F7
Pathway figure: Subnetwork for the common genes submitted to Enrichr-KG with the selected gene set libraries: GO-biologic process, and KEGG pathways
